Type: natural product

Targets:
- dual specificity tyrosine phosphorylation regulated kinase 1A [DYRK1A] (inhibitor, inhibition; pIC50 6.5; human; PMID 30332747)
- EP300 lysine acetyltransferase [EP300] (inhibitor, inhibition; pIC50 4.5; human; PMID 19147572)
- TAS2R5 [TAS2R5] (agonist; pEC50 4.9; human; PMID 30056706)
- lysine acetyltransferase 2B [KAT2B] (inhibitor, inhibition; pIC50 4.2; human; PMID 19147572)

Ligand: epigallocatechin-3-gallate